Relations of Homo sapiens PFKP in KEGG, through Pathway Commons
Pathway Commons derived these pairs by rule from the database's reactions. Any PMIDs belong to those reactions, and may not test the pair.

PFKP catalyses a step that follows the step catalysed by AK3; ENTPD3 [PMID 340460, 2115809, 2923620, 3081514, 3338458, 8401296 and 6 more]; EXTL3; GBGT1; GCNT3; GCNT4; GYS2; NME5 [PMID 1735445, 1988962, 2355017, 6361812, 7892212]; NUDT2; PLOD3; PNPT1.
PFKP catalyses a step that precedes the step catalysed by AK3; ENTPD3 [PMID 340460, 2115809, 2923620, 3081514, 3338458, 8401296 and 6 more]; ENTPD5; EXTL3; GBGT1; GCNT3; GCNT4; ITPA; NME5 [PMID 1735445, 1988962, 2355017, 6361812, 7892212]; NUDT16; PLOD3; PNPT1.